R-3-Hydroxyoctadecanoyl-acyl-carrierprotein- (cpd15371) in ModelSEED biochemistry

formula C29H55N2O9PRS, charge -1, mass 639.0

Synonyms: (R)-3-Hydroxyoctadecanoyl-[acyl-carrier protein]

BiGG 3hoctaACP

Formed in:
- NADPH + H+ + 3-Oxooctadecanoyl-[acyl-carrier protein] <=> NADP + R-3-Hydroxyoctadecanoyl-acyl-carrierprotein- (rxn07992, EC 1.1.1.100)
- NADPH + H+ + Malonyl-acyl-carrierprotein- + Palmitoyl-ACP <=> NADP + CO2 + ACP + R-3-Hydroxyoctadecanoyl-acyl-carrierprotein- (rxn10994)
- NADPH + 3-Oxostearoyl-[acp] <=> NADP + R-3-Hydroxyoctadecanoyl-acyl-carrierprotein- (rxn34699)
Consumed in:
- R-3-Hydroxyoctadecanoyl-acyl-carrierprotein- <=> H2O + trans-octadec-2-enoyl-[acyl-carrier protein] (rxn07979, EC 4.2.1.61)
- UDP-glucosamine + R-3-Hydroxyoctadecanoyl-acyl-carrierprotein- <=> ACP + UDP-2-hydroxyoctadecanoyl-D-glucosamine (rxn10913)
- R-3-Hydroxyoctadecanoyl-acyl-carrierprotein- + UDP-3-O-3-hydroxypalmetoyl-D-glucosamine <=> H+ + ACP + UDP-2-3-hydroxyoctadecanoyl-3(3-hydroxypalmetoyl)glucosamine (rxn11012)